Candidate Homo sapiens genes, from OCR of the figure and alias matching: CHST15, CCL2, CTNNB1

Caption: Overview of the MOA of CHST15/CS-E and STNM01 in tissue remodeling in IBD. Currently, 3 mechanisms are involved in tissue remodeling: (I) Persistent inflammation by CHST15. CHST15 (mRNA and protein) is induced during the activation of fibroblasts both from resident (or recruited) fibroblasts and epithelial cells (EMT). STNM01 inhibits the activation process, leading to reduced productions of IL-6, MCP-1/CCL2 and collagen by activated fibroblasts (myofibroblasts). (II) Activation of fibrosis pathway by CS-E. CS-E acts as a co-receptor for Wnt ligand and a direct receptor for RAGE, both leading to activation of fibrosis signaling pathways. (III) Collagen fibril formation by CS-E. CS-E directly augments collagen fibril formation and inhibits its degradation, leading to intractable fibrosis. STNM01 inhibits CS-E biosynthesis into ECM. STNM01 represses the excessive collagen deposition and promotes mucosal healing in clinical studies, indicating anti-tissue remodeling effect in vivo and in patients. CCL2, CC chemokine ligand 2; MCP-1, monocyte chemoattractant protein-1; EMT, epithelial mesenchymal transition; MOA, mechanism of action; CHST15, carbohydrate sulfotransferase 15; CS-E, chondroitin sulfate-E; RAGE, receptor for advanced glycation end product.
Paper: New endoscopic approach of anti-fibrotic therapy for inflammatory bowel disease. Kenji Suzuki, et al. Ann Transl Med. 2017 Apr;5(8):191. PMC5464940, Figure 1
Pathway figure: MOA of CHST15/CS-E and STNM01 in tissue remodeling in IBD
